Reaction class: C1y-C1z:*-O1a:C1x+C1z+C5a-C1x+C1z+C5a
KEGG reaction class RC00660 (atom-type changes at the reaction centre, the different atoms and the matched atoms)

## Substrate-product pairs
* Progesterone / 17alpha-Hydroxyprogesterone
* Pregnenolone / 17alpha-Hydroxypregnenolone
* 5alpha-Pregnane-3,20-dione / 5alpha-Pregnan-17alpha-ol-3,20-dione
* 21-Deoxycortisol / 11beta-Hydroxyprogesterone
* Allopregnanolone / 5alpha-Pregnane-3alpha,17alpha-diol-20-one

## Reactions
* Progesterone + [Reduced NADPH---hemoprotein reductase] + Oxygen <=> 17alpha-Hydroxyprogesterone + [Oxidized NADPH---hemoprotein reductase] + H2O (R02211)
* Pregnenolone + [Reduced NADPH---hemoprotein reductase] + Oxygen <=> 17alpha-Hydroxypregnenolone + [Oxidized NADPH---hemoprotein reductase] + H2O (R03783)
* 21-Deoxycortisol + [Oxidized NADPH---hemoprotein reductase] + H2O <=> 11beta-Hydroxyprogesterone + [Reduced NADPH---hemoprotein reductase] + Oxygen (R04852)
* 5alpha-Pregnane-3,20-dione + [Reduced NADPH---hemoprotein reductase] + Oxygen <=> 5alpha-Pregnan-17alpha-ol-3,20-dione + [Oxidized NADPH---hemoprotein reductase] + H2O (R13212)
* Allopregnanolone + [Reduced NADPH---hemoprotein reductase] + Oxygen <=> 5alpha-Pregnane-3alpha,17alpha-diol-20-one + [Oxidized NADPH---hemoprotein reductase] + H2O (R13213)

## Pathways
* Steroid hormone biosynthesis (rn00140)
* Metabolic pathways (rn01100)

## Orthologs
* steroid 17alpha-monooxygenase / 17alpha-hydroxyprogesterone deacetylase [EC:1.14.14.19 1.14.14.32] (K00512)
